MNXR171095: reaction in the MetaNetX namespace

Reaction: D-glucose + chenodeoxycholate = beta-D-glucosyl-(1->3)-O-chenodeoxycholate + H2O
Mass and charge balanced.

The same reaction in each source database:
- Rhea 58340: beta-D-glucosyl-(1->3)-O-chenodeoxycholate + H2O = chenodeoxycholate + D-glucose
